Organism: Staphylococcus saprophyticus subsp. saprophyticus (strain ATCC 15305 / DSM 20229 / NCIMB 8711 / NCTC 7292 / S-41)

Sub-pathway: glycine from L-serine
Step 1 of 1: Serine hydroxymethyltransferase, gene glyA (SSP0771), UniProt Q49Z60, EC 2.1.2.1
  (6R)-5,10-methylene-5,6,7,8-tetrahydrofolate + glycine + H2O = (6S)-5,6,7,8-tetrahydrofolate + L-serine [RHEA:15481]
  Cofactors: pyridoxal 5'-phosphate
  Location: Cytoplasm
  Function: Catalyzes the reversible interconversion of serine and glycine with tetrahydrofolate (THF) serving as the one-carbon carrier. This reaction serves as the major source of one-carbon groups required for the biosynthesis of purines, thymidylate, methionine, and other important biomolecules. Also exhibits THF-independent aldolase activity toward beta-hydroxyamino acids, producing glycine and aldehydes, via a retro-aldol mechanism.
  Evidence for the pathway: by sequence model

Pathway: glycine biosynthesis (amino-acid biosynthesis) in Staphylococcus saprophyticus subsp. saprophyticus (strain ATCC 15305 / DSM 20229 / NCIMB 8711 / NCTC 7292 / S-41).
